Reaction: pyruvate (MNXM23) + propanal (MNXM821) = (S)-4-hydroxy-2-oxohexanoate (MNXM728765)
Mass and charge balanced.
Compounds:
- pyruvate (MNXM23; chebi:15361), C3H3O3, charge -1, SMILES CC(=O)C(=O)[O-]
- propanal (MNXM821; chebi:17153), C3H6O, charge 0, SMILES CCC=O
- (S)-4-hydroxy-2-oxohexanoate (MNXM728765; chebi:73142), C6H9O4, charge -1, SMILES CC[C@H](O)CC(=O)C(=O)[O-]

The same reaction in each source database:
- KEGG: Propanal + Pyruvate <=> 4-Hydroxy-2-oxohexanoic acid
- MetaCyc: (S)-4-hydroxy-2-oxohexanoate <=> pyruvate + 1-propanal
- Rhea: (S)-4-hydroxy-2-oxohexanoate = propanal + pyruvate
- SABIO-RK: Pyruvate + Propanal = 4-Hydroxy-2-oxohexanoate
- ModelSEED: Pyruvate + Propanal = 4-Hydroxy-2-oxohexanoate

Names: 4-hydroxy-2-oxohexanoate pyruvate-lyase (propanal-forming); R05298; 4-hydroxy-2-oxohexanoate aldolase; 4-hydroxy-2-oxopentanoate aldolase(p-xylene); 4-hydroxy-2-oxoheptanedioate aldolase; 4-hydroxy-2-oxovalerate aldolase
EC numbers: 4.1.2; 4.1.2.52 (4-hydroxy-2-oxoheptanedioate aldolase); 4.1.3.-; 4.1.3.39 (4-hydroxy-2-oxovalerate aldolase); 4.1.3.43 (4-hydroxy-2-oxohexanoate aldolase)
Source identifiers: KEGG R05298, MetaCyc RXN-12735, Rhea 36003, SABIO-RK 4907, ModelSEED rxn03610
MetaNetX MNXR145232
